Pathway: AMP biosynthesis via de novo pathway
Organism: Gloeobacter violaceus (strain ATCC 29082 / PCC 7421)

Class: Purine metabolism

Sub-pathway: AMP from IMP
Step 1 of 2: Adenylosuccinate synthetase, gene purA (glr3280), UniProt Q7NG93, EC 6.3.4.4
  IMP + L-aspartate + GTP = N(6)-(1,2-dicarboxyethyl)-AMP + GDP + phosphate + 2 H(+) [RHEA:15753]
  Cofactors: Mg(2+)
  Location: Cytoplasm
  Function: Plays an important role in the de novo pathway of purine nucleotide biosynthesis. Catalyzes the first committed step in the biosynthesis of AMP from IMP.
  Evidence for the pathway: by sequence model
